Organism: Diaporthe leptostromiformis (Lupinosis disease fungus) (Phomopsis leptostromiformis)

Member: Tyrosinase-like protein phomQ2, gene phomQ2, UniProt A0A8J9RRY2, EC 1.14.18.-
  Cofactors: Cu(2+)
  Location: Membrane; Single-pass membrane protein
  Function: Tyrosinase-like protein; part of the gene cluster that mediates the biosynthesis of the phomopsins, a group of hexapeptide mycotoxins which infects lupins and causes lupinosis disease in livestock (PubMed:34608734). Within the pathway, phomQ2 is involved in the generation of the common 13-membered macrocycle, possibly by catalyzing the hydroxylation of Tyr (PubMed:34608734). The pathway starts with the processing of the precursor phomA by several endopeptidases including kexin proteases as well as the cluster-specific S41 family peptidase phomP1 and the oligopeptidase phomG to produce 10 identical copies of the hexapeptide Tyr-Val-Ile-Pro-Ile-Asp. After being excised from the precursor peptide, the core peptides are cyclized and modified post-translationally by enzymes encoded within the gene cluster. The timing and order of proteolysis of the phomA precursor and PTMs are still unknown. Two tyrosinase-like enzymes, phomQ1 and phomQ2, catalyze the chlorination and hydroxylation of Tyr, respectively. PhomYb, is proposed to be involved in the construction of the macrocyclic structure. The other 4 ustYa family proteins may be involved in PTMs that generate the unique structure of phomopsin A. PhomYa is required for the hydroxylation of C-beta of Tyr. PhomYc, phomYd, and phomYe are responsible for the biosynthesis of 2,3-dehydroisoleucine (dIle), 2,3-dehydroaspartic acid (dAsp), and 3,4-dehydroproline (dPro), respectively. While dIle formation by phomYc is indispensable for the installation of dAsp by phomYd, the order of the other PTMs have not been elucidated yet. Most of the biosynthetic enzymes likely have broad substrate specificity, and thus, there might be a metabolic grid from a precursor to phomopsin A. The enzyme(s) responsible for the biosynthesis of 3,4-dehydrovaline (dVal) have also not been identified yet. Finally, phomM acts as an S-adenosylmethionine-dependent alpha-N-methyltransferase that catalyzes two successive N-methylation reactions, converting N-desmethyl-phomopsin A to phomopsin A and phomopsin A further to an N,N-dimethylated congener called phomopsin E (Probable).
  Evidence for the pathway: experimental (PMID:34608734)
Member: UstYa family oxidase phomYa, gene phomYa, UniProt A0A8J9WH54, EC 1.-.-.-
  Location: Membrane; Single-pass membrane protein
  Function: UstYa family oxidase; part of the gene cluster that mediates the biosynthesis of the phomopsins, a group of hexapeptide mycotoxins which infects lupins and causes lupinosis disease in livestock (PubMed:34608734). Within the pathway, phomYa catalyzes the hydroxylation of C-beta of Tyr (PubMed:34608734). The pathway starts with the processing of the precursor phomA by several endopeptidases including kexin proteases as well as the cluster-specific S41 family peptidase phomP1 and the oligopeptidase phomG to produce 10 identical copies of the hexapeptide Tyr-Val-Ile-Pro-Ile-Asp. After being excised from the precursor peptide, the core peptides are cyclized and modified post-translationally by enzymes encoded within the gene cluster. The timing and order of proteolysis of the phomA precursor and PTMs are still unknown. Two tyrosinase-like enzymes, phomQ1 and phomQ2, catalyze the chlorination and hydroxylation of Tyr, respectively. PhomYb, is proposed to be involved in the construction of the macrocyclic structure. The other 4 ustYa family proteins may be involved in PTMs that generate the unique structure of phomopsin A. PhomYa is required for the hydroxylation of C-beta of Tyr. PhomYc, phomYd, and phomYe are responsible for the biosynthesis of 2,3-dehydroisoleucine (dIle), 2,3-dehydroaspartic acid (dAsp), and 3,4-dehydroproline (dPro), respectively. While dIle formation by phomYc is indispensable for the installation of dAsp by phomYd, the order of the other PTMs have not been elucidated yet. Most of the biosynthetic enzymes likely have broad substrate specificity, and thus, there might be a metabolic grid from a precursor to phomopsin A. The enzyme(s) responsible for the biosynthesis of 3,4-dehydrovaline (dVal) have also not been identified yet. Finally, phomM acts as an S-adenosylmethionine-dependent alpha-N-methyltransferase that catalyzes two successive N-methylation reactions, converting N-desmethyl-phomopsin A to phomopsin A and phomopsin A further to an N,N-dimethylated congener called phomopsin E (Probable).
  Evidence for the pathway: experimental (PMID:34608734)
Member: UstYa family oxidase phomYb, gene phomYb, UniProt A0A142I729, EC 1.-.-.-
  Location: Membrane; Single-pass membrane protein
  Function: UstYa family oxidase; part of the gene cluster that mediates the biosynthesis of the phomopsins, a group of hexapeptide mycotoxins which infects lupins and causes lupinosis disease in livestock (PubMed:26979951, PubMed:34608734). Within the pathway, phomYb is probably involved in the construction of the macrocyclic structure of the phomopsins (PubMed:34608734). The pathway starts with the processing of the precursor phomA by several endopeptidases including kexin proteases as well as the cluster-specific S41 family peptidase phomP1 and the oligopeptidase phomG to produce 10 identical copies of the hexapeptide Tyr-Val-Ile-Pro-Ile-Asp. After being excised from the precursor peptide, the core peptides are cyclized and modified post-translationally by enzymes encoded within the gene cluster. The timing and order of proteolysis of the phomA precursor and PTMs are still unknown. Two tyrosinase-like enzymes, phomQ1 and phomQ2, catalyze the chlorination and hydroxylation of Tyr, respectively. PhomYb, is proposed to be involved in the construction of the macrocyclic structure. The other 4 ustYa family proteins may be involved in PTMs that generate the unique structure of phomopsin A. PhomYa is required for the hydroxylation of C-beta of Tyr. PhomYc, phomYd, and phomYe are responsible for the biosynthesis of 2,3-dehydroisoleucine (dIle), 2,3-dehydroaspartic acid (dAsp), and 3,4-dehydroproline (dPro), respectively. While dIle formation by phomYc is indispensable for the installation of dAsp by phomYd, the order of the other PTMs have not been elucidated yet. Most of the biosynthetic enzymes likely have broad substrate specificity, and thus, there might be a metabolic grid from a precursor to phomopsin A. The enzyme(s) responsible for the biosynthesis of 3,4-dehydrovaline (dVal) have also not been identified yet. Finally, phomM acts as an S-adenosylmethionine-dependent alpha-N-methyltransferase that catalyzes two successive N-methylation reactions, converting N-desmethyl-phomopsin A to phomopsin A and phomopsin A further to an N,N-dimethylated congener called phomopsin E (Probable).
  Evidence for the pathway: experimental (PMID:34608734)
Member: UstYa family oxidase phomYc, gene phomYc, UniProt A0A8K1Y6E0, EC 1.-.-.-
  Location: Membrane; Single-pass membrane protein
  Function: UstYa family oxidase; part of the gene cluster that mediates the biosynthesis of the phomopsins, a group of hexapeptide mycotoxins which infects lupins and causes lupinosis disease in livestock (PubMed:34608734). Within the pathway, phomYc catalyzes the desaturation of the Ile moiety into 2,3-dehydroisoleucine (dIle) (PubMed:34608734). The pathway starts with the processing of the precursor phomA by several endopeptidases including kexin proteases as well as the cluster-specific S41 family peptidase phomP1 and the oligopeptidase phomG to produce 10 identical copies of the hexapeptide Tyr-Val-Ile-Pro-Ile-Asp. After being excised from the precursor peptide, the core peptides are cyclized and modified post-translationally by enzymes encoded within the gene cluster. The timing and order of proteolysis of the phomA precursor and PTMs are still unknown. Two tyrosinase-like enzymes, phomQ1 and phomQ2, catalyze the chlorination and hydroxylation of Tyr, respectively. PhomYb, is proposed to be involved in the construction of the macrocyclic structure. The other 4 ustYa family proteins may be involved in PTMs that generate the unique structure of phomopsin A. PhomYa is required for the hydroxylation of C-beta of Tyr. PhomYc, phomYd, and phomYe are responsible for the biosynthesis of 2,3-dehydroisoleucine (dIle), 2,3-dehydroaspartic acid (dAsp), and 3,4-dehydroproline (dPro), respectively. While dIle formation by phomYc is indispensable for the installation of dAsp by phomYd, the order of the other PTMs have not been elucidated yet. Most of the biosynthetic enzymes likely have broad substrate specificity, and thus, there might be a metabolic grid from a precursor to phomopsin A. The enzyme(s) responsible for the biosynthesis of 3,4-dehydrovaline (dVal) have also not been identified yet. Finally, phomM acts as an S-adenosylmethionine-dependent alpha-N-methyltransferase that catalyzes two successive N-methylation reactions, converting N-desmethyl-phomopsin A to phomopsin A and phomopsin A further to an N,N-dimethylated congener called phomopsin E (Probable).
  Evidence for the pathway: experimental (PMID:34608734)
Member: UstYa family oxidase phomYc', gene phomYc', UniProt A0A142I736, EC 1.-.-.-
  Location: Membrane; Single-pass membrane protein
  Function: UstYa family oxidase; part of the gene cluster that mediates the biosynthesis of the phomopsins, a group of hexapeptide mycotoxins which infects lupins and causes lupinosis disease in livestock (PubMed:34608734). Within the pathway, phomYc' catalyzes the desaturation of the Ile moiety into 2,3-dehydroisoleucine (dIle) (PubMed:34608734). The pathway starts with the processing of the precursor phomA' by several endopeptidases including kexin proteases as well as the cluster-specific S41 family peptidase phomP1 and the oligopeptidase phomG' to produce 10 identical copies of the hexapeptide Tyr-Val-Ile-Pro-Ile-Asp. After being excised from the precursor peptide, the core peptides are cyclized and modified post-translationally by enzymes encoded within the gene cluster. The timing and order of proteolysis of the phomA' precursor and PTMs are still unknown. Two tyrosinase-like enzymes, phomQ1' and phomQ2, catalyze the chlorination and hydroxylation of Tyr, respectively. PhomYb, is proposed to be involved in the construction of the macrocyclic structure. The other 4 ustYa family proteins may be involved in PTMs that generate the unique structure of phomopsin A. PhomYa' is required for the hydroxylation of C-beta of Tyr. PhomYc', phomYd', and phomYe are responsible for the biosynthesis of 2,3-dehydroisoleucine (dIle), 2,3-dehydroaspartic acid (dAsp), and 3,4-dehydroproline (dPro), respectively. While dIle formation by phomYc' is indispensable for the installation of dAsp by phomYd', the order of the other PTMs have not been elucidated yet. Most of the biosynthetic enzymes likely have broad substrate specificity, and thus, there might be a metabolic grid from a precursor to phomopsin A. The enzyme(s) responsible for the biosynthesis of 3,4-dehydrovaline (dVal) have also not been identified yet. Finally, phomM' acts as an S-adenosylmethionine-dependent alpha-N-methyltransferase that catalyzes two successive N-methylation reactions, converting N-desmethyl-phomopsin A to phomopsin A and phomopsin A further to an N,N-dimethylated congener called phomopsin E (Probable).
  Evidence for the pathway: curator inference (PMID:34608734)
Member: UstYa family oxidase phomYd, gene phomYd, UniProt A0A8J9R8Y7, EC 1.-.-.-
  Location: Membrane; Single-pass membrane protein
  Function: UstYa family oxidase; part of the gene cluster that mediates the biosynthesis of the phomopsins, a group of hexapeptide mycotoxins which infects lupins and causes lupinosis disease in livestock (PubMed:34608734). Within the pathway, phomYd catalyzes the desaturation of the Asp moiety into 2,3-dehydroaspartic acid (dAsp) (PubMed:34608734). The pathway starts with the processing of the precursor phomA by several endopeptidases including kexin proteases as well as the cluster-specific S41 family peptidase phomP1 and the oligopeptidase phomG to produce 10 identical copies of the hexapeptide Tyr-Val-Ile-Pro-Ile-Asp. After being excised from the precursor peptide, the core peptides are cyclized and modified post-translationally by enzymes encoded within the gene cluster. The timing and order of proteolysis of the phomA precursor and PTMs are still unknown. Two tyrosinase-like enzymes, phomQ1 and phomQ2, catalyze the chlorination and hydroxylation of Tyr, respectively. PhomYb, is proposed to be involved in the construction of the macrocyclic structure. The other 4 ustYa family proteins may be involved in PTMs that generate the unique structure of phomopsin A. PhomYa is required for the hydroxylation of C-beta of Tyr. PhomYc, phomYd, and phomYe are responsible for the biosynthesis of 2,3-dehydroisoleucine (dIle), 2,3-dehydroaspartic acid (dAsp), and 3,4-dehydroproline (dPro), respectively. While dIle formation by phomYc is indispensable for the installation of dAsp by phomYd, the order of the other PTMs have not been elucidated yet. Most of the biosynthetic enzymes likely have broad substrate specificity, and thus, there might be a metabolic grid from a precursor to phomopsin A. The enzyme(s) responsible for the biosynthesis of 3,4-dehydrovaline (dVal) have also not been identified yet. Finally, phomM acts as an S-adenosylmethionine-dependent alpha-N-methyltransferase that catalyzes two successive N-methylation reactions, converting N-desmethyl-phomopsin A to phomopsin A and phomopsin A further to an N,N-dimethylated congener called phomopsin E (Probable).
  Evidence for the pathway: experimental (PMID:34608734)
Member: UstYa family oxidase phomYd', gene phomYd', UniProt A0A142I738, EC 1.-.-.-
  Location: Membrane; Single-pass membrane protein
  Function: UstYa family oxidase; part of the gene cluster that mediates the biosynthesis of the phomopsins, a group of hexapeptide mycotoxins which infects lupins and causes lupinosis disease in livestock (PubMed:34608734). Within the pathway, phomYd' catalyzes the desaturation of the Asp moiety into 2,3-dehydroaspartic acid (dAsp) (PubMed:34608734). The pathway starts with the processing of the precursor phomA' by several endopeptidases including kexin proteases as well as the cluster-specific S41 family peptidase phomP1 and the oligopeptidase phomG' to produce 10 identical copies of the hexapeptide Tyr-Val-Ile-Pro-Ile-Asp. After being excised from the precursor peptide, the core peptides are cyclized and modified post-translationally by enzymes encoded within the gene cluster. The timing and order of proteolysis of the phomA' precursor and PTMs are still unknown. Two tyrosinase-like enzymes, phomQ1' and phomQ2, catalyze the chlorination and hydroxylation of Tyr, respectively. PhomYb, is proposed to be involved in the construction of the macrocyclic structure. The other 4 ustYa family proteins may be involved in PTMs that generate the unique structure of phomopsin A. PhomYa' is required for the hydroxylation of C-beta of Tyr. PhomYc', phomYd', and phomYe are responsible for the biosynthesis of 2,3-dehydroisoleucine (dIle), 2,3-dehydroaspartic acid (dAsp), and 3,4-dehydroproline (dPro), respectively. While dIle formation by phomYc' is indispensable for the installation of dAsp by phomYd', the order of the other PTMs have not been elucidated yet. Most of the biosynthetic enzymes likely have broad substrate specificity, and thus, there might be a metabolic grid from a precursor to phomopsin A. The enzyme(s) responsible for the biosynthesis of 3,4-dehydrovaline (dVal) have also not been identified yet. Finally, phomM' acts as an S-adenosylmethionine-dependent alpha-N-methyltransferase that catalyzes two successive N-methylation reactions, converting N-desmethyl-phomopsin A to phomopsin A and phomopsin A further to an N,N-dimethylated congener called phomopsin E (Probable).
  Evidence for the pathway: curator inference (PMID:34608734)
Member: UstYa family oxidase phomYe, gene phomYe, UniProt A0A142I739, EC 1.-.-.-
  Location: Membrane; Single-pass membrane protein
  Function: UstYa family oxidase; part of the gene cluster that mediates the biosynthesis of the phomopsins, a group of hexapeptide mycotoxins which infects lupins and causes lupinosis disease in livestock (PubMed:34608734). Within the pathway, phomYe catalyzes the desaturation of the Pro moiety into 3,4-dehydroproline (dPro) (PubMed:34608734). The pathway starts with the processing of the precursor phomA by several endopeptidases including kexin proteases as well as the cluster-specific S41 family peptidase phomP1 and the oligopeptidase phomG to produce 10 identical copies of the hexapeptide Tyr-Val-Ile-Pro-Ile-Asp. After being excised from the precursor peptide, the core peptides are cyclized and modified post-translationally by enzymes encoded within the gene cluster. The timing and order of proteolysis of the phomA precursor and PTMs are still unknown. Two tyrosinase-like enzymes, phomQ1 and phomQ2, catalyze the chlorination and hydroxylation of Tyr, respectively. PhomYb, is proposed to be involved in the construction of the macrocyclic structure. The other 4 ustYa family proteins may be involved in PTMs that generate the unique structure of phomopsin A. PhomYa is required for the hydroxylation of C-beta of Tyr. PhomYc, phomYd, and phomYe are responsible for the biosynthesis of 2,3-dehydroisoleucine (dIle), 2,3-dehydroaspartic acid (dAsp), and 3,4-dehydroproline (dPro), respectively. While dIle formation by phomYc is indispensable for the installation of dAsp by phomYd, the order of the other PTMs have not been elucidated yet. Most of the biosynthetic enzymes likely have broad substrate specificity, and thus, there might be a metabolic grid from a precursor to phomopsin A. The enzyme(s) responsible for the biosynthesis of 3,4-dehydrovaline (dVal) have also not been identified yet. Finally, phomM acts as an S-adenosylmethionine-dependent alpha-N-methyltransferase that catalyzes two successive N-methylation reactions, converting N-desmethyl-phomopsin A to phomopsin A and phomopsin A further to an N,N-dimethylated congener called phomopsin E (Probable).
  Evidence for the pathway: experimental (PMID:34608734)

Pathway: Mycotoxin biosynthesis in Diaporthe leptostromiformis (Lupinosis disease fungus) (Phomopsis leptostromiformis). (part 2 of 2)
